DENND2B
Organism: Homo sapiens
Identifier: P78524
Protein name: DENN domain-containing protein 2B

Regulation collected from pathway and interaction resources:
ABL1 (Tyrosine-protein kinase ABL1) acts on DENND2B [HPRD, PhosphoPoint, SPIKE; PMID 9632734, 17145710]
AR (Androgen receptor) regulates transcription of DENND2B [HTRIdb; PMID 20610535]
YY1 (Transcriptional repressor protein YY1) induces transcription of DENND2B [ExTRI, NTNU.Curated; PMID 8972856]
Binding partners, no direction known: SMAD2 [HPRD, SPIKE; PMID 15231748]

Intercellular roles and location: intracellular, plasma membrane, transmembrane